Rhoc (MGI:MGI:106028)
GO-CAM causal activity model. Organism: Mus musculus.

Annotated activities:
- Rhoc has protein binding; input Ect2 [physical interaction: PMID 8464478]
- Rhoc has protein binding; input Cit [physical interaction: PMID 8543060]
- Rhoc has protein binding; input Mcf2 [physical interaction: PMID 8464478]
Other statements:
- Rhoc (located in nucleus) [direct assay: PMID 15093731]
- Rhoc (located in plasma membrane) [direct assay: PMID 15093731]